Data on one enzyme class from the literature (BRENDA)

Snijder, E.J.; Wassenaar, A.L.; Spaan, W.J. Proteolytic processing of the N-terminal region of the equine arteritis virus replicase (1993), Adv. Exp. Med. Biol., 342, 227-232.
Organisms: equine arteritis virus
Substrates and products: arterivirus replicase ORF1a protein + H2O -> ? (nsp4 and an unidentified protease is responsible for the cleavage sites nsp2/3, nsp3/4, nsp4/5 and nsp5/6 in the ORF1a protein)
Post-translational modification: proteolytic modification (ORF1a is subject to at least 5 proteolytic cleavages, resulting in five non-structural protein 1-6)
Cloning: ORF1a, fusion protein with glutathione S-transferase

Snijder, E.J.; Wassenaar, A.L.; van Dinten, L.C.; Spaan, W.J.; Gorbalenya, A.E. The arterivirus nsp4 protease is the prototype of a novel group of chymotrypsin-like enzymes, the 3C-like serine proteases (1996), J. Biol. Chem., 271, 4864-4871.
Organisms: equine arteritis virus, equine arteritis virus Bucyrus
Substrates and products: arterivirus replicase ORF1a protein + H2O -> ? [equine arteritis virus, equine arteritis virus Bucyrus]; nsp4 cleaves multiple GluX(Gly/Ser/Ala) sites, X: cleavage site [equine arteritis virus, equine arteritis virus Bucyrus]
Post-translational modification: proteolytic modification (replicase of EAV processed by at least 3 viral proteases, resulting in the generation of non-structural proteins Nsp1-6) [equine arteritis virus]
Variants: D1129E (mutant is able to cleave the Nsp4/5 site with wild-type efficiently but does not process the Nsp3/4 and Nsp5/6 junctions) [equine arteritis virus]; D1129K (no Nsp3456 cleavage) [equine arteritis virus]; D1129V (no Nsp3456 cleavage) [equine arteritis virus]; H1103G (complete inhibition of Nsp3456 processing) [equine arteritis virus]; H1103R (complete inhibition of Nsp3456 processing) [equine arteritis virus]; H1198L (completely abolished processing of Nsp4/5 and Nsp5/6) [equine arteritis virus]; H1198R (completely abolished processing of Nsp4/5 and Nsp5/6) [equine arteritis virus]; H1198Y (completely abolished processing of Nsp4/5 and Nsp5/6) [equine arteritis virus]; S1184C (mutation has no effect on Nsp3456 processing) [equine arteritis virus]; S1184F (mutation has no effect on Nsp3456 processing) [equine arteritis virus]; S1184I (mutation has no effect on Nsp3456 processing) [equine arteritis virus]; S1184Y (mutation has no effect on Nsp3456 processing) [equine arteritis virus]; T1179D (completely abolished processing of Nsp4/5 and Nsp5/6) [equine arteritis virus]; T1179G (reduced cleavage of Nsp4/5, no cleavage of Nsp5/6 site) [equine arteritis virus]; T1179N (retains wild-type activity towards Nsp4/5, cleaves Nsp5/6 with increased efficiency) [equine arteritis virus]; T1179S (reduced cleavage of Nsp4/5, no cleavage of Nsp5/6 site) [equine arteritis virus]
Molecular weight: 21000 Da (calculated from amino acid sequence) [equine arteritis virus]; 31000 Da (SDS-PAGE) [equine arteritis virus]

Barrette-Ng, I.H.; Ng, K.K.; Mark, B.L.; Van Aken, D.; Cherney, M.M.; Garen, C.; Kolodenko, Y.; Gorbalenya, A.E.; Snijder, E.J.; James, M.N. Structure of arterivirus nsp4. The smallest chymotrypsin-like proteinase with an alpha/beta C-terminal extension and alternate conformations of the oxyanion hole (2002), J. Biol. Chem., 277, 39960-39966.
Organisms: equine arteritis virus
Crystal structure: hanging drop vapor diffusion method
Cloning: fusion protein with maltose-binding protein

den Boon, J.A.; Snijder, E.J.; Chirnside, E.D.; de Vries, A.A.; Horzinek, M.C.; Spaan, W.J. Equine arteritis virus is not a togavirus but belongs to the coronaviruslike superfamily (1991), J. Virol., 65, 2910-2920.
Organisms: equine arteritis virus

van Dinten, L.C.; Wassenaar, A.L.; Gorbalenya, A.E.; Spaan, W.J.; Snijder, E.J. Processing of the equine arteritis virus replicase ORF1b protein: identification of cleavage products containing the putative viral polymerase and helicase domains (1996), J. Virol., 70, 6625-6633.
Organisms: equine arteritis virus, equine arteritis virus Bucyrus
Substrates and products: arterivirus replicase ORF1ab + H2O -> ? (cleavage sites are the junctions at nsp3/4, Nsp4/5, 2 internal nsp5 sites, nsp5/6, p80/p50, p50/p26, p26/p12, enzyme cleaves between Glu and Gly, Glu and Ser or Glu and Lys) [equine arteritis virus, equine arteritis virus Bucyrus]; arterivirus replicase ORF1b + H2O -> ? (protein is processed by nsp4 serine protease) [equine arteritis virus, equine arteritis virus Bucyrus]
Cloning: ORF1b [equine arteritis virus]

Wassenaar, A.L.; Spaan, W.J.; Gorbalenya, A.E.; Snijder, E.J. Alternative proteolytic processing of the arterivirus replicase ORF1a polyprotein: evidence that NSP2 acts as a cofactor for the NSP4 serine protease (1997), J. Virol., 71, 9313-9322.
Organisms: equine arteritis virus
Natural substrates and products: arterivirus replicase ORF1a + H2O -> ? (ORF1a can be cleaved following two alternative pathways. In the majority nsp3-8 precursors are cleaved at the nsp4/5 site yielding nsp3-4 and nsp5-8. The latter product is then cleaved at nsp7/8 only. In the alternative proteolytic cascade the nsp4/5 site remains uncleaved while the nsp5/6 and nsp6/7 sites are processed. nsp3-8 has to interact with cleaved nsp2 to allow processing of the nsp4/5 junction, when nsp2 cofactor is absent the alternative pathway is used)
Substrates and products: arterivirus replicase ORF1a + H2O -> ? (cleavage sites are Glu1430/Gly and Glu1452/Ser); protease has a specificity for Glu/Gly or Glu/Ser substrates

van Dinten, L.C.; Rensen, S.; Gorbalenya, A.E.; Snijder, E.J. Proteolytic processing of the open reading frame 1b-encoded part of arterivirus replicase is mediated by nsp4 serine protease and Is essential for virus replication (1999), J. Virol., 73, 2027-2037.
Organisms: equine arteritis virus
Natural substrates and products: enzyme is the main viral protease
Substrates and products: arterivirus replicase ORF1b + H2O -> ? (protein is processed by nsp4 serine protease at the following sites: nsp9/10 i.e. p80/p50, cleavage occurs between Glu2370 and Ser, nsp10/11 i.e. p50/p26, cleavage occurs between Gln2837 and Ser, nsp11/12 i.e. nsp26/p12, cleavage between Glu3056 and Gly)
Variants: S1184I (no cleavage between nsp9 and nsp10)

van Aken, D.; Snijder, E.J.; Gorbalenya, A.E. Mutagenesis analysis of the nsp4 main proteinase reveals determinants of arterivirus replicase polyprotein autoprocessing (2006), J. Virol., 80, 3428-3437.
Organisms: equine arteritis virus
Natural substrates and products: the enzyme controls the maturation of the replicase complex. The C-terminal domain has a modulating role in nsp4-mediated autoprocessing of the arterivirus replicase polyproteins

van Aken, D.; Benckhuijsen, W.E.; Drijfhout, J.W.; Wassenaar, A.L.; Gorbalenya, A.E.; Snijder, E.J. Expression, purification, and in vitro activity of an arterivirus main proteinase (2006), Virus Res., 120, 97-106.
Organisms: equine arteritis virus
Substrates and products: the enzyme cleaves the cognate nsp6/7- and nsp7/8 site in in vitro synthesized substrates
Cloning: large scale production of recombinant nsp4 in Escherichia coli. The nsp4 proteinase is expressed either fused to maltose binding protein or carrying a C-terminal hexahistidine tag

Tian, X.; Lu, G.; Gao, F.; Peng, H.; Feng, Y.; Ma, G.; Bartlam, M.; Tian, K.; Yan, J.; Hilgenfeld, R.; Gao, G.F. Structure and cleavage specificity of the chymotrypsin-like serine protease (3CLSP/nsp4) of Porcine Reproductive and Respiratory Syndrome Virus (PRRSV) (2009), J. Mol. Biol., 392, 977-993.
Organisms: porcine reproductive and respiratory syndrome virus
Substrates and products: Dabsyl-Lys-Thr-Ala-Tyr-Phe-Gln-Leu-Glu-Gly-Arg-His-Phe-Glu-EDANS + H2O -> Dabsyl-Lys-Thr-Ala-Tyr-Phe-Gln-Leu-Glu + Gly-Arg-His-Phe-Glu-EDANS; Lys-Asp-Lys-Thr-Ala-Tyr-Phe-Gln-Leu-Glu-Gly-Arg-His-Phe-Thr-Trp + H2O -> Lys-Asp-Lys-Thr-Ala-Tyr-Phe-Gln-Leu-Glu + Gly-Arg-His-Phe-Thr-Trp; Lys-Thr-Ala-Tyr-Phe-Gln-Leu-Glu-Gly-Arg-His-Phe-Thr-Trp-Tyr-Gln + H2O -> Lys-Thr-Ala-Tyr-Phe-Gln-Leu-Glu + Gly-Arg-His-Phe-Thr-Trp-Tyr-Gln
Variants: S118A catalytic residue, mutant protein inactive
Subunits: monomer in solution
Crystal structure: hanging drop vapor diffusion method
Cloning: GST fusion protein expressed in Escherichia coli BL21(DE3)
Purification: glutathione-Sepharose affinity chromatography, gel filtration
KM (mM): 2.24 dabsyl-Lys-Thr-Ala-Tyr-Phe-Gln-Leu-Glu-Gly-Arg-His-Phe-Glu-EDANS
kcat (1/s): 0.0073 dabsyl-Lys-Thr-Ala-Tyr-Phe-Gln-Leu-Glu-Gly-Arg-His-Phe-Glu-EDANS

Ma, Z.; Wang, Y.; Zhao, H.; Xu, A.T.; Wang, Y.; Tang, J.; Feng, W.H. Porcine reproductive and respiratory syndrome virus nonstructural protein 4 induces apoptosis dependent on its 3C-like serine protease activity (2013), PLoS ONE, 8, e69387.
Organisms: porcine reproductive and respiratory syndrome virus
Natural substrates and products: the enzyme shows a 3C-like serine protease activity; proform caspase-3 + H2O -> mature caspase-3 + ? (activation); proform caspase-8 + H2O -> mature caspase-8 + ? (activation); proform caspase-9 + H2O -> mature caspase-9 + ? (activation)
Substrates and products: NSP3'4 protein + H2O -> ? (recombinantly expressed substrate NSP3'4 covering the last 8 residues of nonstructural protein 3 and the whole amino acid sequence of nonstructural protein 4 mutant S118A)
Function: malfunction (the ability of nsp4 to induce apoptosis is significantly impaired by His39, Asp64, and Ser118 mutations); residues His39, Asp64, and Ser118 are essential for the enzyme to trigger apoptosis; physiological function (porcine reproductive and respiratory syndrome virus nonstructural protein 4 is a critical apoptosis inducer dependent on its serine protease activity, the full-length of nsp4 structure is required for its apoptosis-inducing activity, the enzyme can induce apoptosis in diverse cell lines, e.g. in HeLa cells, overview)
Variants: D64A (site-directed mutagenesis, the mutant shows significantly reduced ability to induce apoptosis compared to the wild-type enzyme); H39A (site-directed mutagenesis, the mutant shows significantly reduced ability to induce apoptosis compared to the wild-type enzyme); S118A (site-directed mutagenesis, the mutant shows significantly reduced ability to induce apoptosis compared to the wild-type enzyme)
pH optimum: 7.5 (assay at)
Temperature optimum: 8 °C (assay at)
Cloning: recombinant expression of wild-type and mutant enzymes in Escherichia coli strain BL21(DE3)., recombinant expression in HeLa cells
Purification: recombinant wild-type and mutant enzymes from Escherichia coli strain BL21(DE3).

Chen, J.; Wang, D.; Sun, Z.; Gao, L.; Zhu, X.; Guo, J.; Xu, S.; Fang, L.; Li, K.; Xiaoa, S. Arterivirus nsp4 antagonizes interferon beta production by proteolytically cleaving NEMO at multiple sites (2019), J. Virol., 93, e00385 .
Organisms: equine arteritis virus, porcine reproductive and respiratory syndrome virus
Substrates and products: NF-kappaB essential modulator NEMO + H2O -> ? [equine arteritis virus, porcine reproductive and respiratory syndrome virus]
Function: physiological function (nsp4 inhibits virus-induced IFN-beta production by targeting NF-kappaB essential modulator NEMO for proteolytic cleavage. The scission occurs at sites E166, E171, Q205, and E349) [equine arteritis virus]; physiological function (nsp4 inhibits virus-induced IFN-beta production by targeting NF-kappaB essential modulator NEMO for proteolytic cleavage. The scission occurs at sites E166, E171, Q205, and E349. NEMO cleavage at E349 alone may not be sufficient to completely inactivate the interferon response via this signaling adaptor) [porcine reproductive and respiratory syndrome virus]

Enzyme: EC 3.4.21.114: equine arterivirus serine peptidase.
Snijder 1993, Protein: rep (P19811)
Snijder 1993, Names used: nonstructural protein 4; nsp4
Snijder 1996, Protein: rep (P19811) (Bucyrus strain) [equine arteritis virus, equine arteritis virus Bucyrus]
Snijder 1996, Names used: nsp4 [equine arteritis virus]
Barrette-Ng 2002, Protein: rep (P19811)
Barrette-Ng 2002, Names used: nsp4
den Boon 1991, Protein: rep (P19811)
van Dinten 1996, Protein: Bucyrus strain [equine arteritis virus, equine arteritis virus Bucyrus]
van Dinten 1996, Names used: nsp4 [equine arteritis virus]; nsp4 serine protease [equine arteritis virus]
Wassenaar 1997, Names used: nonstructural protein 4; nsp4; S32.001 (Merops ID)
van Dinten 1999, Names used: nsp4; nsp4 serine protease; nsp4SP
van Aken 2006a, Names used: nonstructural protein 4; nsp4
van Aken 2006b, Names used: non-structural protein 4; nsp4
Tian 2009, Protein: ORF1a (A1E8J1)
Tian 2009, Names used: 3C-like serine protease; 3CLSP; nonstructural protein 4; nsp4
Ma 2013, Protein: Q91F54
Ma 2013, Names used: 3C-like serine protease; nonstructural protein 4; nsp4
Chen 2019, Protein: E3V2B5 (PRRSV) [porcine reproductive and respiratory syndrome virus]
Chen 2019, Names used: nsp4 [equine arteritis virus, porcine reproductive and respiratory syndrome virus]